Type: protein
Organism: Homo sapiens

Curated causal relations that act on it:
1. CDK1 (Cyclin-dependent kinase 1) down-regulates the activity of [this protein] by phosphorylation at Thr506 (KESKLERtPQKNVQG).
  Evidence (PMID 12930972; Chlorocebus aethiops, COS cell): Phosphorylation of the PCNA binding domain of the large subunit of replication factor C on Thr506 by cyclin-dependent kinases regulates binding to PCNA Replication factor C (RF-C) complex binds to DNA primers and loads PCNA onto DNA, thereby increasing the processivity of DNA polymerases.  Phosphorylation of either RF-Cp145 as a part of the RF-C complex or RF-Cp145 domain B by cdk-cyclin kinases inhibits their ability to bind PCNA.

Regulated entity: RFC1
Identifier: P35251
Protein name: Replication factor C subunit 1